Organism: Talaromyces stipitatus (strain ATCC 10500 / CBS 375.48 / QM 6759 / NRRL 1006) (Penicillium stipitatum)

Member: Elongation factor G, mitochondrial, gene mef1, UniProt B8MJJ5
  Location: Mitochondrion
  Function: Mitochondrial GTPase that catalyzes the GTP-dependent ribosomal translocation step during translation elongation. During this step, the ribosome changes from the pre-translocational (PRE) to the post-translocational (POST) state as the newly formed A-site-bound peptidyl-tRNA and P-site-bound deacylated tRNA move to the P and E sites, respectively. Catalyzes the coordinated movement of the two tRNA molecules, the mRNA and conformational changes in the ribosome.
  Evidence for the pathway: by sequence model

Pathway: polypeptide chain elongation (protein biosynthesis) in Talaromyces stipitatus (strain ATCC 10500 / CBS 375.48 / QM 6759 / NRRL 1006) (Penicillium stipitatum).
